Caption: All major nutrient classes - carbohydrates, fats, proteins, and ketone bodies - are catabolized in part through mitochondrial pathway mediated by acyl-CoAs. Acetylation and succinylation by acetyl-CoA and succinyl-CoA respectively are associated with TCA cycle through all nutrient types, and have been characterized at the proteomic level by mass spectrometry. Similar studies have identified glutarylated, malonylated, and propionylated proteins in mitochondria. Whether the wide variety of lower-abundance acyl-CoA species are in turn transduced into mitochondrial lysine acylation remains to be seen.
Paper: The Mitochondrial Acylome Emerges: Proteomics, Regulation by Sirtuins, Metabolic and Disease Implications. Chris Carrico, et al. Cell Metab. ;27(3):497-512. PMC5863732, F4
Pathway figure: The Mitochondrial Acylome Emerges: Proteomics, Regulation by Sirtuins, Metabolic and Disease Implications
